Plastocyanin(Cu2+) (cpd30035) in ModelSEED biochemistry

Formed in:
- Oxidizedferredoxin + 2 hn + 2 Plastocyanin(Cu+) <=> Reducedferredoxin + 2 Plastocyanin(Cu2+) (rxn34263)
- Oxidizedferredoxin + 2 Plastocyanin(Cu+) + 2 photon (406 to 454 nm, indigo/blue) <=> Reducedferredoxin + 2 Plastocyanin(Cu2+) (rxn35365)
- Oxidizedferredoxin + 2 Plastocyanin(Cu+) + 2 photon (662 to 691 nm, red) <=> Reducedferredoxin + 2 Plastocyanin(Cu2+) (rxn35367)
Consumed in:
- Plastoquinol + 2 Plastocyanin(Cu2+) <=> 2 H+ + Plastoquinone + 2 Plastocyanin(Cu+) (rxn34200)
- Reducedferredoxin + 2 Plastocyanin(Cu2+) <=> Oxidizedferredoxin + 2 Plastocyanin(Cu+) (rxn34201)
- 2 Plastocyanin(Cu2+) + reduced plastoquinone <=> 2 Plastocyanin(Cu+) + oxidized plastoquinone (rxn35363)